MNXR160158: reaction in the MetaNetX namespace

Reaction: Octadecenoic acid (MNXM1093483) + 8 FAD (MNXM1364149) + ATP (MNXM3) + 9 CoA (MNXM727276) + 8 NAD(+) (MNXM8) = 8 NADH (MNXM10) + 9 acetyl-CoA (MNXM1104266) + 8 FADH2 (MNXM1105762) + diphosphate (MNXM11) + AMP (MNXM728294)
Not balanced or not checked.

The same reaction in each source database:
- BiGG OCTEDECACID: 9 Acetyl-CoA + AMP C10H12N5O7P + 8 Flavin adenine dinucleotide reduced + 8 Nicotinamide adenine dinucleotide - reduced + Diphosphate = ATP C10H12N5O13P3 + 9 Coenzyme A + 8 Flavin adenine dinucleotide oxidized + 8 Nicotinamide adenine dinucleotide + Octadecenoic acid
